RPLP1: innate immunity interactions
Curated in InnateDB. Organism: Homo sapiens.

- ADRB2 interacts with RPLP1 (physical association). coimmunoprecipitation, epithelial cell, embryonic kidney cell line, PMID 23798571; affinity chromatography technology, PMID 23798571
- BMI1 interacts with RPLP1 (physical association). coimmunoprecipitation, epithelial cell, prostate gland, PMID 24457600; affinity chromatography technology, PMID 24457600
- RNF2 interacts with RPLP1 (physical association). anti bait coimmunoprecipitation, epithelial cell, prostate gland, PMID 24457600; affinity chromatography technology, PMID 24457600